MNXR115129: glucuronosyl-N-acetylglucosaminyl-proteoglycan 4-alpha-N-acetylglucosaminyltransferase

Reaction: UDP (MNXM1102128) + a 3-O-[alpha-D-GlcNAc-(1->4)-beta-D-GlcA-(1->3)-alpha-D-GlcNAc-(1->4)-beta-D-GlcA-(1->3)-beta-D-Gal-(1->3)-beta-D-Gal-(1->4)-beta-D-Xyl]-[core protein] (MNXM148048) + H(+) (MNXM1) = UDP-N-acetyl-alpha-D-glucosamine (MNXM1104529) + a 3-O-[beta-D-GlcA-(1->3)-alpha-D-GlcNAc-(1->4)-beta-D-GlcA-(1->3)-beta-D-Gal-(1->3)-beta-D-Gal-(1->4)-beta-D-Xyl]-[core protein] (MNXM148103)
Mass and charge balanced.
Compounds:
- UDP (MNXM1102128; chebi:58223), C9H11N2O12P2, charge -3, SMILES O=C1C=CN([C@@H]2O[C@H](COP(=O)([O-])OP(=O)([O-])[O-])[C@@H](O)[C@H]2O)C(=O)N1
- a 3-O-[alpha-D-GlcNAc-(1->4)-beta-D-GlcA-(1->3)-alpha-D-GlcNAc-(1->4)-beta-D-GlcA-(1->3)-beta-D-Gal-(1->3)-beta-D-Gal-(1->4)-beta-D-Xyl]-[core protein] (MNXM148048; metacycM:GlcNAc-GlcA-GlcNAc-GlcA-Gal-Gal-Xyl-Core), C48H73N3O38*2, charge -2, SMILES [*]N[C@@H](CO[C@@H]1OC[C@@H](O[C@@H]2O[C@H](CO)[C@H](O)[C@H](O[C@@H]3O[C@H](CO)[C@H](O)[C@H](O[C@@H]4O[C@H](C(=O)[O-])[C@@H](O[C@H]5O[C@H](CO)[C@@H](O[C@H]6O[C@H](C(=O)[O-])[C@@H](O[C@H]7O[C@H](CO)[C@@H](O)[C@H](O)[C@H]7NC(C)=O)[C@H](O)[C@H]6O)[C@H](O)[C@H]5NC(C)=O)[C@H](O)[C@H]4O)[C@H]3O)[C@H]2O)[C@H](O)[C@H]1O)C([*])=O
- H(+) (MNXM1; mnx:PROTON), H, charge 1, SMILES [H+]
- UDP-N-acetyl-alpha-D-glucosamine (MNXM1104529; chebi:57705), C17H25N3O17P2, charge -2, SMILES CC(=O)N[C@H]1[C@@H](OP(=O)([O-])OP(=O)([O-])OC[C@H]2O[C@@H](N3C=CC(=O)NC3=O)[C@H](O)[C@@H]2O)O[C@H](CO)[C@@H](O)[C@@H]1O
- a 3-O-[beta-D-GlcA-(1->3)-alpha-D-GlcNAc-(1->4)-beta-D-GlcA-(1->3)-beta-D-Gal-(1->3)-beta-D-Gal-(1->4)-beta-D-Xyl]-[core protein] (MNXM148103; metacycM:GlcA-GlcNAc-GlcA-Gal-Gal-Xyl-Protein), C40H60N2O33*2, charge -2, SMILES [*]N[C@@H](CO[C@@H]1OC[C@@H](O[C@@H]2O[C@H](CO)[C@H](O)[C@H](O[C@@H]3O[C@H](CO)[C@H](O)[C@H](O[C@@H]4O[C@H](C(=O)[O-])[C@@H](O[C@H]5O[C@H](CO)[C@@H](O[C@H]6O[C@H](C(=O)[O-])[C@@H](O)[C@H](O)[C@H]6O)[C@H](O)[C@H]5NC(C)=O)[C@H](O)[C@H]4O)[C@H]3O)[C@H]2O)[C@H](O)[C@H]1O)C([*])=O
EC numbers: 2.4.1.224 (glucuronosyl-N-acetylglucosaminyl-proteoglycan 4-alpha-N-acetylglucosaminyltransferase)

The same reaction in each source database:
- MetaCyc 2.4.1.224-RXN: UDP-N-acetyl-alpha-D-glucosamine + a 3-O-[beta-D-GlcA-(1->3)-alpha-D-GlcNAc-(1->4)-beta-D-GlcA-(1->3)-beta-D-Gal-(1->3)-beta-D-Gal-(1->4)-beta-D-Xyl]-[core protein] => a 3-O-[alpha-D-GlcNAc-(1->4)-beta-D-GlcA-(1->3)-alpha-D-GlcNAc-(1->4)-beta-D-GlcA-(1->3)-beta-D-Gal-(1->3)-beta-D-Gal-(1->4)-beta-D-Xyl]-[core protein] + UDP + H+
- ModelSEED rxn41173: UDP-N-acetylglucosamine + GlcA-GlcNAc-GlcA-Gal-Gal-Xyl-Protein = UDP + GlcNAc-GlcA-GlcNAc-GlcA-Gal-Gal-Xyl-Core
